MNXR198279: 2-methylacyl-coa dehydrogenase, trans-2-Methylbut-2-enoyl-CoA forming

Reaction: FADH2 (MNXM1105762) + (2E)-2-methylbut-2-enoyl-CoA (MNXM1364002) + 2 H(+) (MNXM1) = FAD (MNXM1364149) + (2S)-2-methylbutanoyl-CoA (MNXM1364163)
Mass and charge balanced.
EC numbers: 1.3.99.12 (Transferred entry: 1.3.8.5); 1.3.99.3 (Transferred entry: 1.3.8.7, 1.3.8.8 and 1.3.8.9)

The same reaction in each source database:
- BiGG ACOAD10m (2-methylacyl-coa dehydrogenase, trans-2-Methylbut-2-enoyl-CoA forming): Flavin adenine dinucleotide reduced + Trans-2-Methylbut-2-enoyl-CoA = Flavin adenine dinucleotide oxidized + 2-Methylbutanoyl-CoA
- BiGG ACOADH1 (2-oxoisovalerate dehydrogenase (acylating; 3-methyl-2-oxopentanoate)): Flavin adenine dinucleotide reduced + Trans-2-Methylbut-2-enoyl-CoA = Flavin adenine dinucleotide oxidized + 2-Methylbutanoyl-CoA
- ModelSEED rxn02270 (Branched-chain acyl-CoA dehydrogenase; (S)-2-methylbutanoyl-CoA:acceptor 2,3-oxidoreductase; 2-MEBUCOA-FAD-RXN.c; 2-methylacyl-CoA dehydrogenase; 2-methylacyl-coa dehydrogenase, trans-2-Methylbut-2-enoyl-CoA forming; 2_methylacyl_CoA_dehydrogenase; acyl-CoA dehydrogenase 2-Methyl-butanoyl-CoA): FAD + 2-Methylbutyryl-CoA = FADH2 + Tiglyl-CoA
- ModelSEED rxn32831 (2-methylacyl-CoA dehydrogenase; (S)-2-methylbutanoyl-CoA:acceptor 2,3-oxidoreductase; 2-methylacyl-coa dehydrogenase, trans-2-Methylbut-2-enoyl-CoA forming; 2_methylacyl_CoA_dehydrogenase; Branched-chain acyl-CoA dehydrogenase; acyl-CoA dehydrogenase 2-Methyl-butanoyl-CoA; rxn35_x): FAD + 2-Methylbutyryl-CoA = FADH2 + Tiglyl-CoA
- ModelSEED rxn35547 (2-methylacyl-coa dehydrogenase, trans-2-Methylbut-2-enoyl-CoA forming; (S)-2-methylbutanoyl-CoA:acceptor 2,3-oxidoreductase; 2-methylacyl-CoA dehydrogenase; 2_methylacyl_CoA_dehydrogenase; Branched-chain acyl-CoA dehydrogenase; R_MCDH_LPAREN_2mb2coa_RPAREN_; acyl-CoA dehydrogenase 2-Methyl-butanoyl-CoA): FAD + 2-Methylbutyryl-CoA = FADH2 + Tiglyl-CoA
- VMH 2MECOAOX: Flavin adenine dinucleotide oxidized + 2-methylbutanoyl-CoA(4-) => Flavin adenine dinucleotide reduced + 2-methylcrotonoyl-CoA(4-)
- VMH ACOAD10m: 2-methylbutanoyl-CoA(4-) + Flavin adenine dinucleotide oxidized => 2-methylcrotonoyl-CoA(4-) + Flavin adenine dinucleotide reduced
